SPO71 (SGD:S000002511)
Organism: Saccharomyces cerevisiae S288C
Type: Gene Ontology causal activity model

Annotated activities:
- SPO71 acts in ascospore-type prospore membrane formation [mutant phenotype: PMID 22611022]
- SPO71 acts in protein localization to prospore membrane (input VPS13) [direct assay: PMID 24036347]
- SPO71 has no recorded molecular function [no data found: GO_REF:0000015]
Other statements:
- SPO71 (located in prospore membrane) [direct assay: PMID 24036347]